Pathway figure: Comparison of the protein kinase/phosphatase signaling pathways in flies, worms, and humans (see text for description)
Paper: Protein Kinases and Phosphatases in the Drosophila Genome. Deborah K. Morrison, et al. J Cell Biol. 2000 Jul 24;150(2):57-62. PMC2180215, Figure 1
Possible Homo sapiens genes, matched automatically to the figure's text: CDC42, GRB2, MSN, SRC, PTEN, MYD88, SYK, ZAP70, LCK

Caption: Comparison of the protein kinase/phosphatase signaling pathways in flies, worms, and humans (see text for description). Kinases are depicted as black rectangles, phosphatases are gray triangles, and other signaling components are in white. Shapes in dotted lines indicate mammalian proteins with no clear fly homologue; however, the function of these components in the pathway may be provided by other Drosophila proteins with related biochemical activities. Drosophila gene names are listed in parentheses.
